Deeper insight into the role of IL-17 in the relationship beween hypertension and intestinal physiology
Deeper insight into the role of IL-17 in the relationship beween hypertension and intestinal physiology. Ze-Jun Yang, et al. J Inflamm (Lond). 2022;19:14. PMC9530412, F2

Model diagram of the regulatory of IL-17 between gut and hypertension. SCFAs can inhibit HDAC in T cells, which promotes the acetylation of kinase p70 S6 and phosphorylated rS6, thus promoting the mTOR pathway necessary for the proliferation of Th17 cells. HSD could activate the p38/MAPK pathway, involving TonEBP/NFAT5 SGK1 and subsequently mediate the secretion of IL-17a by naive CD4+ cells. Moreover, L.murinus can prevent production of Th17 cells induced by HSD. Th17 cells are also mediated by SFB through ROS and SAA. Then IL-17 can promote the reabsorbtion of salt/water and inhibit NO-derived from eNOS, consequently lead to elevation of blood pressure
